Organism: Homo sapiens
Source: HGNC, mainclass

Members (3):
CELSR1, CELSR2, CELSR3

Category: CELSR cadherins